G1/S-Specific Transcription

Organism: Homo sapiens
Source: Reactome R-HSA-69205; GO: G1/S transition of mitotic cell cycle (GO:0000082)

The E2F family of transcription factors regulate the transition from the G1 to the S phase in the cell cycle. E2F activity is regulated by members of the retinoblastoma protein (pRb) family, resulting in the tight control of the expression of E2F-responsive genes. Phosphorylation of pRb by cyclin D:CDK complexes releases pRb from E2F, inducing E2F-targeted genes such as cyclin E.
E2F1 binds to E2F binding sites on the genome activating the synthesis of the target proteins. For annotation purposes, the reactions regulated by E2F1 are grouped under this pathway and information about the target genes alone are displayed for annotation purposes.
Cellular targets for activation by E2F1 include thymidylate synthase (TYMS) (DeGregori et al. 1995), Rir2 (RRM2) (DeGregori et al. 1995, Giangrande et al. 2004), Dihydrofolate reductase (DHFR) (DeGregori et al. 1995, Wells et al. 1997, Darbinian et al. 1999), Cdc2 (CDK1) (Furukawa et al. 1994, DeGregori et al. 1995, Zhu et al. 2004), Cyclin A1 (CCNA1) (DeGregori et al. 1995, Liu et al. 1998), CDC6 (DeGregori et al. 1995, Yan et al. 1998; Ohtani et al. 1998), CDT1 (Yoshida and Inoue 2004), CDC45 (Arata et al. 2000), Cyclin E (CCNE1) (Ohtani et al. 1995), Emi1 (FBXO5) (Hsu et al. 2002), and ORC1 (Ohtani et al. 1996, Ohtani et al. 1998). The activation of TK1 (Dnk1) (Dou et al. 1994, DeGregori et al. 1995, Giangrande et al. 2004) and CDC25A (DeGregori et al. 1995, Vigo et al. 1999) by E2F1 is conserved in Drosophila (Duronio and O'Farrell 1994, Reis and Edgar 2004).
RRM2 protein is involved in dNTP level regulation and activation of this enzyme results in higher levels of dNTPs in anticipation of S phase. E2F activation of RRM2 has been shown also in Drosophila by Duronio and O'Farrell (1994). E2F1 activation of CDC45 is shown in mouse cells by using human E2F1 construct (Arata et al. 2000). Cyclin E is also transcriptionally regulated by E2F1. Cyclin E protein plays important role in the transition of G1 in S phase by associating with CDK2 (Ohtani et al. 1996). E2F1-mediated activation of PCNA has been demonstrated in Drosophila (Duronio and O'Farrell 1994) and in some human cells by using recombinant adenovirus constructs (DeGregori et al. 1995). E2F1-mediated activation of the DNA polymerase alpha subunit p180 (POLA1) has been demonstrated in some human cells. It has also been demonstrated in Drosophila by Ohtani and Nevins (1994). It has been observed in Drosophila that E2F1 induced expression of Orc1 stimulates ORC1 6 complex formation and binding to the origin of replication (Asano and Wharton 1999). ORC1 6 recruit CDC6 and CDT1 that are required to recruit the MCM2 7 replication helicases. E2F1 regulation incorporates a feedback mechanism wherein Geminin (GMNN) can inhibit MCM2 7 recruitment of ORC1 6 complex by interacting with CDC6/CDT1. The activation of CDC25A and TK1 (Dnk1) by E2F1 has been inferred from similar events in Drosophila (Duronio RJ and O'Farrell 1994; Reis and Edgar 2004). E2F1 activates string (CDC25) that in turn activates the complex of Cyclin B and CDK1. A similar phenomenon has been observed in mouse NIH 3T3 cells and in Rat1 cells.
PMID: 8288595, 9520412, 9662327, 7623816, 10228158, 8050359, 14990995, 9020173, 8943353, 7929342, 15510213, 10454584, 10692433, 10597240, 11988738, 8618861, 8114698, 15084262, 15014447, 9778043

Parent pathway: G1/S Transition

Steps, following the curated links (steps without a link are placed after those that make their inputs):

1. E2F1 binds the PCNA gene promoter
Reaction: DP1/2:E2F1 + PCNA gene => E2F1:TFDP1,TFDP2:PCNA gene
Takes place in: nucleoplasm
E2F1 binds to E2F binding sites in the promoter of the PCNA gene, encoding the proliferating cell nuclear antigen, a component of the DNA polymerase complex involved in eukaryotic DNA replication (DeGregori et al. 1995, Li et al. 2003).
Where:
  DP1/2:E2F1 = complex of E2F1, TFDP1,TFDP2
  TFDP1,TFDP2 = any of TFDP1, TFDP2
  E2F1:TFDP1,TFDP2:PCNA gene = complex of DP1/2:E2F1, PCNA gene
PMID: 7623816, 12782299
Follows, from another pathway: Cyclin D:CDK4/6 phosphorylates RB1 and prevents RB1 binding to E2F1/2/3:DP1/2 complexes (in Cyclin D associated events in G1)
Leads to: step 2

2. PCNA gene expression is stimulated by E2F1 and repressed by the DREAM complex
Reaction: PCNA gene => PCNA
Takes place in: nucleoplasm
Positive regulators: E2F1:TFDP1,TFDP2:PCNA gene (active unit: DP1/2:E2F1)
Inhibited by: DREAM complex:PCNA gene (active unit: DREAM complex)
E2F1 directly stimulates transcription of the PCNA gene, which encodes the proliferating cell nuclear antigen, a component of the DNA polymerase complex involved in eukaryotic DNA replication (DeGregori et al. 1995, Li et al. 2003).
The PCNA gene transcription is directly repressed by the DREAM complex (Litovchick et al. 2007).
Where:
  DREAM complex:PCNA gene = complex of DREAM complex, PCNA gene
  DREAM complex = complex of p130:E2F4/5:DP1/2, p-MuvB complex
  p130:E2F4/5:DP1/2 = complex of TFDP1,TFDP2, RBL2, E2F4/5
  E2F4/5 = any of E2F4, E2F5
  p-MuvB complex = complex of p-S28-LIN52, RBBP4, LIN37, LIN54, LIN9
  p-S28-LIN52: with O-phospho-L-serine at 28
PMID: 7623816, 8050359, 12782299
Follows, from another pathway: DREAM complex binds the PCNA gene promoter (in Transcription of E2F targets under negative control by DREAM complex)

3. E2F1 binds the CDC45 gene promoter
Reaction: CDC45 gene + DP1/2:E2F1 => E2F1:TFDP1,TFDP2:CDC45 gene
Takes place in: nucleoplasm
E2F1 binds to E2F binding sites in the promoter of the CDC45 gene (Arata et al. 2000).
Where:
  E2F1:TFDP1,TFDP2:CDC45 gene = complex of CDC45 gene, DP1/2:E2F1
PMID: 10692433
Follows, from another pathway: Cyclin D:CDK4/6 phosphorylates RB1 and prevents RB1 binding to E2F1/2/3:DP1/2 complexes (in Cyclin D associated events in G1)
Leads to: step 4

4. CDC45 gene expression is stimulated by E2F1
Reaction: CDC45 gene => Cdc45
Takes place in: nucleoplasm
Positive regulators: E2F1:TFDP1,TFDP2:CDC45 gene (active unit: DP1/2:E2F1)
E2F1 directly stimulates transcription of the CDC45 gene (Arata et al. 2000), encoding Cell division control protein 45 homolog, which is required for initiation of DNA replication.
PMID: 10692433
Leads on, in another pathway, to: Cdc45 associates with the pre-replicative complex at the origin (in Activation of the pre-replicative complex)

5. E2F1 binds the CCNE1 gene promoter
Reaction: CCNE1 gene + DP1/2:E2F1 => E2F1:TFDP1,TFDP2:CCNE1 gene
Takes place in: nucleoplasm
E2F1 binds to E2F binding sites in the promoter of the CCNE1 gene, encoding cyclin E1 (DeGregori et al. 1995, Ohtani et al. 1995).
Where:
  E2F1:TFDP1,TFDP2:CCNE1 gene = complex of CCNE1 gene, DP1/2:E2F1
PMID: 7623816, 8618861
Follows, from another pathway: Cyclin D:CDK4/6 phosphorylates RB1 and prevents RB1 binding to E2F1/2/3:DP1/2 complexes (in Cyclin D associated events in G1)
Leads to: step 6

6. CCNE1 gene transcription is stimulated by E2F1
Reaction: CCNE1 gene [nucleoplasm] => CCNE1 [cytosol]
Positive regulators: E2F1:TFDP1,TFDP2:CCNE1 gene [nucleoplasm] (active unit: DP1/2:E2F1)
E2F1 directly stimulates transcription of the CCNE1 gene, encoding cyclin E1 (DeGregori et al. 1995, Ohtani et al. 1995).Cyclin E proteins play an important role in the transition from G1 to S-phase by associating with CDK2.
PMID: 7623816, 8618861
Leads on, in another pathway, to: Formation of Cyclin E:Cdk2 complexes (in Cyclin E associated events during G1/S transition)

7. E2F1 binds the DHFR gene promoter
Reaction: DP1/2:E2F1 + DHFR gene => E2F1:TFDP1,TFDP2:DHFR gene
Takes place in: nucleoplasm
E2F1 binds to E2F binding sites in the promoter of the DHFR gene, encoding dihydrofolate reductase. DHFR is involved in folate metabolism and synthesis of DNA bases (DeGregori et al. 1995, Wells et al. 1997, Darbinian et al. 1999).
Where:
  E2F1:TFDP1,TFDP2:DHFR gene = complex of DP1/2:E2F1, DHFR gene
PMID: 7623816, 10597240, 9020173
Follows, from another pathway: Cyclin D:CDK4/6 phosphorylates RB1 and prevents RB1 binding to E2F1/2/3:DP1/2 complexes (in Cyclin D associated events in G1)
Leads to: step 8

8. DHFR gene expression is stimulated by E2F1
Reaction: DHFR gene [nucleoplasm] => DHFR [cytosol]
Positive regulators: E2F1:TFDP1,TFDP2:DHFR gene [nucleoplasm] (active unit: DP1/2:E2F1)
E2F1 directly stimulates transcription of the DHFR gene, encoding dihydrofolate reductase. DHFR is involved in folate metabolism and synthesis of DNA bases (DeGregori et al. 1995, Wells et al. 1997, Darbinian et al. 1999).
PMID: 7623816, 10597240, 9020173

9. E2F1 binds the CDT1 gene promoter
Reaction: DP1/2:E2F1 + CDT1 gene => E2F1:TFDP1,TFDP2:CDT1 gene
Takes place in: nucleoplasm
E2F1 binds to E2F binding sites in the promoter of the CDT1 gene, encoding DNA replication factor Cdt1 (Yoshida and Inoue 2004).
Where:
  E2F1:TFDP1,TFDP2:CDT1 gene = complex of DP1/2:E2F1, CDT1 gene
PMID: 14990995
Follows, from another pathway: Cyclin D:CDK4/6 phosphorylates RB1 and prevents RB1 binding to E2F1/2/3:DP1/2 complexes (in Cyclin D associated events in G1)
Leads to: step 10

10. CDT1 gene expression is stimulated by E2F1
Reaction: CDT1 gene => CDT1
Takes place in: nucleoplasm
Positive regulators: E2F1:TFDP1,TFDP2:CDT1 gene (active unit: DP1/2:E2F1)
E2F1 directly stimulates transcription of the CDT1 gene, encoding DNA replication factor Cdt1 (Yoshida and Inoue 2004).
PMID: 14990995

11. E2F1 binds the FBXO5 gene promoter
Reaction: FBXO5 gene + DP1/2:E2F1 => E2F1:TFDP1,TFDP2:FBXO5 gene
Takes place in: nucleoplasm
E2F1 binds to E2F binding sites in the promoter of the FBXO5 (Emi1) gene (Hsu et al. 2002).
Where:
  E2F1:TFDP1,TFDP2:FBXO5 gene = complex of FBXO5 gene, DP1/2:E2F1
PMID: 11988738
Follows, from another pathway: Cyclin D:CDK4/6 phosphorylates RB1 and prevents RB1 binding to E2F1/2/3:DP1/2 complexes (in Cyclin D associated events in G1)
Leads to: step 12

12. FBXO5 gene expression is stimulated by E2F1
Reaction: FBXO5 gene => FBXO5
Takes place in: nucleoplasm
Positive regulators: E2F1:TFDP1,TFDP2:FBXO5 gene (active unit: DP1/2:E2F1)
E2F1 directly stimulates transcription of the FBXO5 (Emi1) gene (Hsu et al. 2002).
PMID: 11988738

13. E2F1 binds the CDK1 gene promoter
Reaction: CDK1 gene + DP1/2:E2F1 => E2F1:TFDP1,TFDP2:CDK1 gene
Takes place in: nucleoplasm
E2F1 binds to E2F binding sites in the promoter of the CDK1 gene, encoding cyclin-dependent kinase 1 (Cdc2) (Furukawa et al. 1994, DeGregori et al. 1995, Zhu et al. 2004).
Where:
  E2F1:TFDP1,TFDP2:CDK1 gene = complex of CDK1 gene, DP1/2:E2F1
PMID: 7623816, 7929342, 15510213
Follows, from another pathway: Cyclin D:CDK4/6 phosphorylates RB1 and prevents RB1 binding to E2F1/2/3:DP1/2 complexes (in Cyclin D associated events in G1)
Leads to: step 14

14. CDK1 gene expression is stimulated by E2F1 and repressed by RBL1 and RBL2
Reaction: CDK1 gene => CDK1
Takes place in: nucleoplasm
Positive regulators: E2F1:TFDP1,TFDP2:CDK1 gene (active unit: DP1/2:E2F1)
Inhibited by: HDAC1:RBL2:E2F4,E2F5:TFDP1,TFDP2; HDAC1:RBL1:E2F4:TFDP1,TFDP2:CDK1 gene (active unit: HDAC1:RBL2:E2F4,E2F5:TFDP1,TFDP2; HDAC1:RBL1:E2F4:TFDP1,TFDP2)
E2F1 directly stimulates transcription of the CDK1 gene, encoding cyclin-dependent kinase 1 (Cdc2) (Furukawa et al. 1994, DeGregori et al. 1995, Zhu et al. 2004). Transcription of the CDK1 gene is directly inhibited by complexes of HDAC1 and RBL1 (p107) or RBL2 (p130) in G1 and G0, respectively (Rayman et al. 2002).
Where:
  HDAC1:RBL2:E2F4,E2F5:TFDP1,TFDP2; HDAC1:RBL1:E2F4:TFDP1,TFDP2:CDK1 gene = complex of HDAC1:RBL2:E2F4,E2F5:TFDP1,TFDP2; HDAC1:RBL1:E2F4:TFDP1,TFDP2, CDK1 gene
  HDAC1:RBL2:E2F4,E2F5:TFDP1,TFDP2; HDAC1:RBL1:E2F4:TFDP1,TFDP2 = any of HDAC1:RBL2:E2F4/5:DP1/2, HDAC1:p107:E2F4:DP1/2
  HDAC1:RBL2:E2F4/5:DP1/2 = complex of p130:E2F4/5:DP1/2, HDAC1
  HDAC1:p107:E2F4:DP1/2 = complex of p107:E2F4:DP1/2, HDAC1
  p107:E2F4:DP1/2 = complex of TFDP1,TFDP2, E2F4, RBL1
PMID: 11959842, 7623816, 7929342, 15510213
Follows, from another pathway: The complex of HDAC1, RBL1 and E2F4 or HDAC1, RBL2, E2F4 or E2F5 binds CDK1 gene promoter (in Transcription of E2F targets under negative control by p107 (RBL1) and p130 (RBL2) in complex with HDAC1)

15. E2F1 binds the POLA1 gene promoter
Reaction: DP1/2:E2F1 + POLA1 gene => E2F1:TFDP1,TFDP2:POLA1 gene
Takes place in: nucleoplasm
E2F1 binds to E2F binding sites in the promoter of the POLA1 gene, encoding the DNA polymerase alpha catalytic subunit p180 (DeGregori et al. 1995, Giangrande et al. 2004).
Where:
  E2F1:TFDP1,TFDP2:POLA1 gene = complex of DP1/2:E2F1, POLA1 gene
PMID: 7623816, 15014447
Follows, from another pathway: Cyclin D:CDK4/6 phosphorylates RB1 and prevents RB1 binding to E2F1/2/3:DP1/2 complexes (in Cyclin D associated events in G1)
Leads to: step 16

16. POLA1 gene transcription is stimulated by E2F1
Reaction: POLA1 gene => POLA1
Takes place in: nucleoplasm
Positive regulators: E2F1:TFDP1,TFDP2:POLA1 gene (active unit: DP1/2:E2F1)
E2F1 binds to E2F binding sites in the promoter of the POLA1 gene, stimulating POLA1 transcription. POLA1 encodes the catalytic subunit p180 of the DNA polymerase alpha (DeGregori et al. 1995, Giangrande et al. 2004). Activation of POLA1 by E2F1 has also been demonstrated in Drosophila (Ohtani and Nevins 1994).
PMID: 7623816, 8114698, 15014447

17. E2F1 binds the RRM2 gene promoter
Reaction: RRM2 gene + DP1/2:E2F1 => E2F1:TFDP1,TFDP2:RRM2 gene
Takes place in: nucleoplasm
E2F1 binds to E2F binding sites in the promoter of the RRM2 gene, encoding Ribonucleoside-diphosphate reductase subunit M2 (DeGregori et al. 1995, Giangrande et al. 2004).
Where:
  E2F1:TFDP1,TFDP2:RRM2 gene = complex of RRM2 gene, DP1/2:E2F1
PMID: 7623816, 15014447
Follows, from another pathway: Cyclin D:CDK4/6 phosphorylates RB1 and prevents RB1 binding to E2F1/2/3:DP1/2 complexes (in Cyclin D associated events in G1)
Leads to: step 18

18. RRM2 gene expression is stimulated by E2F1 and inhibited by E2F6
Reaction: RRM2 gene [nucleoplasm] => RRM2 [cytosol]
Positive regulators: E2F1:TFDP1,TFDP2:RRM2 gene [nucleoplasm] (active unit: DP1/2:E2F1)
Inhibited by: E2F6:(TFDP1,TFDP2):RRM2 gene [nucleoplasm] (active unit: E2F6:(DP-1,DP-2))
E2F1 directly stimulates transcription of the RRM2 gene, encoding Ribonucleoside-diphosphate reductase subunit M2 (DeGregori et al. 1995, Giangrande et al. 2004). Binding of E2F6 to the RRM2 gene promoter inhibits RRM2 transcription (Bertoli et al. 2013).
Where:
  E2F6:(TFDP1,TFDP2):RRM2 gene = complex of RRM2 gene, E2F6:(TFDP1,TFDP2)
  E2F6:(TFDP1,TFDP2) = any of E2F6:DP-1, E2F6:DP-2
  E2F6:DP-1 = complex of E2F6, TFDP1
  E2F6:DP-2 = complex of TFDP2, E2F6
PMID: 23954429, 7623816, 15014447
Follows, from another pathway: E2F6 binds RRM2 gene promoter (in Transcriptional Regulation by E2F6)

19. E2F1 binds the CCNA1 gene promoter
Reaction: DP1/2:E2F1 + CCNA1 gene => E2F1:TFDP1,TFDP2:CCNA1 gene
Takes place in: nucleoplasm
E2F1 binds to E2F binding sites in the promoter of the CCNA1 gene, encoding cyclin A1 (DeGregori et al. 1995, Liu et al. 1998).
Where:
  E2F1:TFDP1,TFDP2:CCNA1 gene = complex of DP1/2:E2F1, CCNA1 gene
PMID: 9662327, 7623816
Follows, from another pathway: Cyclin D:CDK4/6 phosphorylates RB1 and prevents RB1 binding to E2F1/2/3:DP1/2 complexes (in Cyclin D associated events in G1)
Leads to: step 20

20. CCNA1 gene expression is stimulated by E2F1
Reaction: CCNA1 gene => CCNA1
Takes place in: nucleoplasm
Positive regulators: E2F1:TFDP1,TFDP2:CCNA1 gene (active unit: DP1/2:E2F1)
E2F1 directly stimulates transcription of the CCNA1 gene, encoding cyclin A1 (DeGregori et al. 1995, Liu et al. 1998).
PMID: 9662327, 7623816

21. E2F1 binds the TK1 gene promoter
Reaction: TK gene (TK1) + DP1/2:E2F1 => E2F1:TFDP1,TFDP2:TK1 gene
Takes place in: nucleoplasm
E2F1 binds to E2F binding sites in the promoter of the TK1 gene, encoding thymidine kinase (Dou et al. 1994, DeGregori et al. 1995, Giangrande et al. 2004).
Where:
  E2F1:TFDP1,TFDP2:TK1 gene = complex of TK gene (TK1), DP1/2:E2F1
PMID: 8288595, 7623816, 15014447
Follows, from another pathway: Cyclin D:CDK4/6 phosphorylates RB1 and prevents RB1 binding to E2F1/2/3:DP1/2 complexes (in Cyclin D associated events in G1)
Leads to: step 22

22. TK1 gene expression is stimulated by E2F1
Reaction: TK gene (TK1) [nucleoplasm] => TK1 [cytosol]
Positive regulators: E2F1:TFDP1,TFDP2:TK1 gene [nucleoplasm] (active unit: DP1/2:E2F1)
E2F1 directly stimulates transcription of the TK1 gene, encoding thymidine kinase (Dou et al. 1994, DeGregori et al. 1995, Giangrande et al. 2004).
PMID: 8288595, 7623816, 15014447

23. E2F1 binds the CDC6 gene promoter
Reaction: DP1/2:E2F1 + CDC6 gene => E2F1:TFDP1,TFDP2:CDC6 gene
Takes place in: nucleoplasm
E2F1 binds to E2F binding sites in the promoter of the CDC6 gene (Yan et al., 1998; Ohtani et al., 1998). CDC6 is required to recruit the MCM2-7 replication helicases.
Where:
  E2F1:TFDP1,TFDP2:CDC6 gene = complex of DP1/2:E2F1, CDC6 gene
PMID: 9520412, 9778043
Follows, from another pathway: Cyclin D:CDK4/6 phosphorylates RB1 and prevents RB1 binding to E2F1/2/3:DP1/2 complexes (in Cyclin D associated events in G1)
Leads to: step 24

24. CDC6 gene expression is stimulated by E2F1 and repressed by the DREAM complex
Reaction: CDC6 gene => CDC6
Takes place in: nucleoplasm
Positive regulators: E2F1:TFDP1,TFDP2:CDC6 gene (active unit: DP1/2:E2F1)
Inhibited by: DREAM complex:CDC6 gene (active unit: DREAM complex)
E2F1 directly stimulates transcription of the CDC6 gene (Yan et al., 1998; Ohtani et al., 1998). CDC6 is required to recruit the MCM2-7 replication helicases.
Transcription of the CDC6 gene is directly repressed by the DREAM complex (Litovchick et al. 2007).
Where:
  DREAM complex:CDC6 gene = complex of DREAM complex, CDC6 gene
PMID: 9520412, 17531812, 9778043
Follows, from another pathway: DREAM complex binds the CDC6 gene promoter (in Transcription of E2F targets under negative control by DREAM complex)
Leads on, in another pathway, to: CDC6 association with ORC(1-6) at replication origins (in CDC6 association with the ORC:origin complex)

25. E2F1 binds the ORC1 gene promoter
Reaction: ORC1 gene + DP1/2:E2F1 => E2F1:TFDP1,TFDP2:ORC1 gene
Takes place in: nucleoplasm
E2F1 binds to E2F binding sites in the promoter of the ORC1 gene (Ohtani et al. 1996, Ohtani et al. 1998). It has been observed in Drosophila that E2F1 regulated expression of Orc1 stimulates ORC1-6 complex formation and binding to the origin of replication (Asano and Wharton, 1999).
Where:
  E2F1:TFDP1,TFDP2:ORC1 gene = complex of ORC1 gene, DP1/2:E2F1
PMID: 8943353, 9778043
Follows, from another pathway: Cyclin D:CDK4/6 phosphorylates RB1 and prevents RB1 binding to E2F1/2/3:DP1/2 complexes (in Cyclin D associated events in G1)
Leads to: step 26

26. ORC1 gene expression is stimulated by E2F1
Reaction: ORC1 gene => Orc1
Takes place in: nucleoplasm
Positive regulators: E2F1:TFDP1,TFDP2:ORC1 gene (active unit: DP1/2:E2F1)
E2F1 directly stimulates transcription of the ORC1 gene (Ohtani et al. 1996, Ohtani et al. 1998). E2F1 regulated expression of Orc1 stimulates ORC1-6 complex formation and binding to the origin of replication in Drosophila (Asano and Wharton, 1999).
PMID: 10228158, 8943353, 9778043

27. E2F1 binds the CDC25A gene promoter
Reaction: DP1/2:E2F1 + CDC25A gene => E2F1:TFDP1,TFDP2:CDC25A gene
Takes place in: nucleoplasm
E2F1 binds to E2F binding sites in the promoter of the CDC25A gene, encoding M-phase inducer phosphatase 1 (DeGregori et al. 1995, Vigo et al. 1999).
Where:
  E2F1:TFDP1,TFDP2:CDC25A gene = complex of DP1/2:E2F1, CDC25A gene
PMID: 7623816, 10454584
Follows, from another pathway: Cyclin D:CDK4/6 phosphorylates RB1 and prevents RB1 binding to E2F1/2/3:DP1/2 complexes (in Cyclin D associated events in G1)
Leads on, in another pathway, to: The CDC25A gene transcription is stimulated by MYC and E2F1 and inhibited by the DREAM complex (in Transcription of E2F targets under negative control by DREAM complex)

28. TYMS gene expression
Reaction: TYMS gene [nucleoplasm] => TYMS [cytosol]
Positive regulators: DP1/2:E2F1 [nucleoplasm]
Expression of the TYMS gene, encoding thymidylate synthase, is positively regulated by E2F1, but direct regulation has not been demonstrated (DeGregori et al. 1995).
PMID: 7623816
Follows, from another pathway: Cyclin D:CDK4/6 phosphorylates RB1 and prevents RB1 binding to E2F1/2/3:DP1/2 complexes (in Cyclin D associated events in G1)

Members (29): CCNA1, CCNE1, CDC25A, CDC45, CDC6, CDK1, CDT1, DHFR, E2F1, E2F4, E2F5, E2F6, FBXO5, HDAC1, LIN37, LIN52, LIN54, LIN9, ORC1, PCNA, POLA1, RBBP4, RBL1, RBL2, RRM2, TFDP1, TFDP2, TK1, TYMS